chlorogenic acid biosynthesis I

Source: MetaCyc pathway diagram

Processes:
1. L-quinate + 4-coumaroyl-CoA => trans-5-O-(4-coumaroyl)-D-quinate + coenzyme A
   catalysed by: hydroxycinnamoyl-CoA: shikimate/quinate hydroxycinnamoyltransferase; hydroxycinnamoyl-CoA quinate hydroxycinnamoyltransferase
2. H+ + NADPH + trans-5-O-(4-coumaroyl)-D-quinate + O2 => trans-5-O-caffeoyl-D-quinate + NADP+ + H2O
   catalysed by: 5-O-(4-coumaroyl)-D-quinate/shikimate 3'-hydroxylase; p-coumaroyl ester 3'-hydroxylase; C3H [endoplasmic reticulum]; p-coumaroyl quinate/shikimate 3'-hydroxylase
3. trans-5-O-caffeoyl-D-quinate + coenzyme A => trans-caffeoyl-CoA + L-quinate
   catalysed by: hydroxycinnamoyl CoA quinate transferase; hydroxycinnamoyl-CoA: shikimate/quinate hydroxycinnamoyltransferase; CcHCT
4. shikimate + 4-coumaroyl-CoA => coenzyme A + trans-5-O-(4-coumaroyl)shikimate
   catalysed by: hydroxycinnamoyl-CoA: shikimate/quinate hydroxycinnamoyltransferase; shikimate O-hydroxycinnamoyl transferase; CcHCT; shikimate O-hydroxycinnamoyltransferase
5. O2 + trans-5-O-(4-coumaroyl)shikimate + H+ + NADPH => 5-O-caffeoylshikimate + H2O + NADP+
   catalysed by: p-coumaroyl ester 3'-hydroxylase; 5-O-(4-coumaroyl)-D-quinate/shikimate 3'-hydroxylase; C3H [endoplasmic reticulum]
6. coenzyme A + 5-O-caffeoylshikimate => trans-caffeoyl-CoA + shikimate
   catalysed by: hydroxycinnamoyl-CoA: shikimate/quinate hydroxycinnamoyltransferase; CcHCT
7. trans-caffeoyl-CoA + SAM => feruloyl-CoA + H+ + SAH
   catalysed by: caffeoyl-CoA 3-O methyltransferase; COMT; caffeoyl-CoA O-methyltransferase [multifunctional]; AT4G26220; phenylpropanoid/flavonoid O-methyltransferase (needs or is activated by Zn2+, Co2+, Ca2+, Mg2+) (inhibited by Cu2+); caffeoyl-CoA O-methyltransferase

Identifier: PWY-6039
